# L10_leader regulon

Organism: Lactobacillus brevis ATCC 367
Source: RegPrecise 3
Regulator type: RNA regulatory element
Size: 2 genes in 1 operons
Method: comparative genomics reconstruction; positions are relative to the first gene's start codon

Regulated operons:
- rplJ-rplL. Element: AGTTATGAATTGATC... at -152 (score 76.7). Genes: rplJ (LVIS_0590): 50S ribosomal protein L10; rplL (LVIS_0591): LSU ribosomal protein L7/L12 (P1/P2).

Biological process: Ribosome biogenesis
Regulator family: RF00557
Regulog: L10_leader - Lactobacillaceae
